Text mining of the figure suggests these Homo sapiens genes: USF1, STAT1, CIITA

Caption: Pathways initiating transcription from pIV of the CIITA gene. Transcription from pIV is initiated in many nonhematopoietic cells, including cTECs, in response to IFN-γ and involves upregulation of the transcription factors STAT-1 and IRF-1. These factors in combination with USF-1 form a complex capable of initiating transcription. A second pathway drives transcription from pIV in cTECs and is responsible for the constitutive expression of MHC class II on these cells in vivo. The stimuli and signal transduction pathway involved in this second pathway are at present unknown, and here we suggest that this stimulus may be provided by either cell–cell contact between cTECs or the release of a short acting soluble factor from cTECs.
Paper: The Piv-Otal Class II Transactivator Promoter Regulates Major Histocompatibility Complex Class II Expression in the Thymus. Karen Honey, et al. J Exp Med. 2001 Aug 20;194(4):f15-f18. PMC2193492, F1
Pathway figure: Pathways initiating transcription from pIV of the CIITA gene
